Regulon: RIC1 regulon
Organism: Saccharomyces cerevisiae S288c
Source: YEASTRACT+
Targets: 650 genes: 0 with DNA binding evidence, 650 with expression evidence, 0 with both
Sign: positive means that the factor raises the gene's expression
Systematic name: YLR039C
Product: Ric1p

Microarray analysis - WT vs TF Deletion (indirect evidence; Reimand 2010, PMID 20385592). Strain BY4741; S288C; R1158. Condition: Standard YPD conditions Dataset ewxtracted from The Longhorn Array Database (LAD). Transcription factor gene deletion. Genes positively regulated (380):
PHO3, GRS1, ADH5, IFA38, GDT1, RPS9B, RPL21A, PGI1, PDB1, ARO4, TSC10, SSH1, CHA1, APA1, ILV6, PGK1, YCR013C, RPS14A, ELO2, YCR043C, YCR049C, ARE1, YCR050C, THR4, YDL241W,
OST4, SSB1, YDL228C, GGC1, RPP1B, RPS16B, RPL13A, RPP1A, RPL31A, RPS29B, NOP1, RPL4B, RPS11A, ARO3, TPI1, RPS13, TVP15, HOM2, HTA1, ADK1, SUR2, ASP1, TRP4, RPP2B, RPB7,
DFM1, YDR417C, RPL12B, RPS18A, GUK1, RPL12A, GDA1, UTR4, VMA3, SNU13, PMP2, PMI40, NTF2, PRO3, SMB1, HOM3, HIS1, RPL34A, VTC1, GET2, LDM1, MET6, RPS8B, RPL23B, SHO1,
SCS2, MYG1, TMT1, FMP32, SEC53, STE2, RPL2A, RPL29, ADH4, VID30, VRG4, EMP24, ARO2, RPL1B, RPS2, ARC1, RPL28, YGL102C, RPL7A, ERV14, RPL30, LEU1, THG1, RPS25A, RPL26B,
ORM1, RPL11B, TDH3, RPS0A, YHB1, ENO1, ZUO1, EFM1, RPL8A, RPL14B, SPO13, ARG4, DED81, THR1, VMA16, FSH1, CUP1-1, CUP1-2, DYS1, GAR1, SFB3, GGA2, FUR1, NSG1, MRPL6,
SOL3, OYE2, SVP26, GND1, RPS4B, BAT1, PHO12, IMD2, RPL40A, RPL16A, AYR1, QDR2, POR2, RPL34B, MMF1, DFG10, CBR1, RPL2B, TIR3, YJL211C, RPS22A, ATG27, RPL17B, TIF2, ALB1,
SYS1, YJR015W, ILV3, MDE1, ANB1, RPL43B, TDA4, ILM1, RPS5, YJR124C, MNS1, MET5, HOM6, RPS4A, HMS2, BAT2, ADD66, PRS1, RPL17A, YKL153W, GPM1, SHE2, OAC1, AAT1, HOT13,
TEF4, TMA19, YKL030W, LAC1, RPL14A, AUR1, RPC37, UIP5, RPS21A, MLP1, RPL8B, SSA2, MEU1, RIC1, AFB1, YLR041W, RPS0B, RPL22A, BUD28, PER33, SND2, RPL10, ALT1, ZRT2, SAM1,
RPL37A, UPS1, CCC1, CDC42, RPS28B, GSP1, RPL38, RPS25B, YLR339C, RPP0, RPL26A, DIC1, YLR349W, ILV5, ADE13, RPS22B, ELO3, CSR1, URA4, IMD3, RPS1A, VMA6, RPL6B, FPR4, GAB1,
PGA3, ATR1, URA5, ALO1, RPL6A, RPS1B, IMD4, SUR7, TSA1, RPS18B, APT1, OST6, YPT7, PLB2, CCS1, SEC14, ADH3, ILV2, ASC1, YMR119W-A, ADE17, PKR1, RPL13B, AIM36, YMR209C,
GAS3, GUA1, TAF9, YHM2, RPL20A, ZRC1, SCS7, DSK2, GOT1, HER2, ADH2, ADH6, YMR321C, ERR3, RFA2, MCK1, RPS19B, RPL18B, PUS4, CAF40, ADE12, SSB2, YNL170W, RPL42A, YNL146W,
NCS2, LEU4, RPL16B, RPL9B, SUN4, YDJ1, POR1, YNR021W, MRPL50, CPR8, SOL1, COQ2, MVD1, YNR061C, NOP8, RIB4, RPL25, RPS19A, RPL18A, MCH4, MSN1, WRS1, YPQ1, ADH1, ARG1,
SPE2, PEX15, RPS15, ERP4, ALG8, RPS7A, RPS28A, SER1, HIS3, YOR203W, RPB8, YOR225W, ISU2, WTM2, RPL33B, FSF1, RPS10A, YOR309C, RPL20B, RPS12, ATF1, FEX1, ERR1, ERR2, FEX2,
SAM3, SAM4, YAH1, YPL251W, RPL36B, YPL245W, HUT1, HSP82, RPL1A, SAR1, RPL7B, YPL197C, RPL33A, YPL142C, RPL5, SSU1, RPS6A, RPS9A, RPL21B, TIM50, SWI1, SUT2, YPR027C, TIF5, RPL43A,
YPR044C, NHP6A, YMC1, YPR059C, FCY1, SPE3, TKL1, SYT1, ERP1, ADE1, KIN3, PHO11, YAR075W, SFT2, RPL32, RPL23A, YBL083C, YBL077W, RPS8A, HEK2, RPL19B, HTB2, YBR012C, RPL4A, RPS11B,
TIP1, AAC3, YBR219C, YIL082W-A, YER087C-A

Microarray analysis - WT vs TF Deletion (indirect evidence; Reimand 2010, PMID 20385592). Strain BY4741; S288C; R1158. Condition: Standard YPD conditions Dataset ewxtracted from The Longhorn Array Database (LAD). Transcription factor gene deletion. Genes negatively regulated (270):
VID24, YBR116C, ATG42, ARA1, SSE2, FTH1, VVS1, PHO89, PAU24, KTA1, YCL042W, GLK1, ATG22, AGP1, CIT2, DFP3, ADP1, PHO87, STF1, PCL2, YDL124W, GPM2, RMD1, CPP3, ENA2,
ENA1, PST1, DOA4, SED1, YDR222W, CHL4, CCC2, YDR274C, HDA2, GIC2, ATP22, SBE2, ARO10, MUS81, NCB2, PRB1, KRE29, GPP2, UBP5, YER158C, BMH1, SNZ3, YFL032W, AGX1, HSP12,
FAB1, SAP4, YIP4, MPT5, CUP2, SDS23, OLE1, OCH1, UGA1, GSC2, CLD1, MEP1, GPC1, CRH1, RTA1, LSC2, HUA1, COS6, ARN2, PXP3, OTU2, SLT2, PUT2, PCL5, RTC3,
HXT5, PAL2, GRE3, UBA4, ARO9, CRG1, GUT2, PRM5, YIL108W, PFK26, DAL4, MGA2, YIR044C, CPS1, FMP33, NCA3, YJL017W, TES1, BNA1, OSM1, KCH1, EAF6, THI11, KDX1, MCR1,
MRP8, GFA1, APE1, OSI1, YKL070W, YET1, GPX1, MET14, YKR012C, PRY2, RQT4, PLN1, YSR3, KTR2, ECM4, ESL2, PCK1, YLL067C, UBI4, KNS1, NFG1, OSW2, ICT1, REX3, SRN2,
YPS1, YPS3, DCN1, TIS11, PUT1, PEP3, GID11, YLR156W, YLR159W, YLR161W, TAG1, IDP2, TFS1, NCW2, HMX1, IFH1, YLR225C, BNA5, YLR232W, BOP2, DCS1, ECM38, TMA10, PUN1, YLR428C,
CAR2, MSC1, NGL3, ZDS2, TSL1, AIM33, CMP2, PPZ1, YMR007W, PLB1, MAC1, MSS1, RCH1, YET2, ARA2, YMR090W, CTF13, SNO1, SNZ1, MTG1, YPK2, PGM2, SPG4, EPO1, ALD3,
ALD2, HOT1, DDR48, YMR173W-A, YMR181C, ADD37, SPG5, GAD1, HOR7, YME2, UBP15, YMR304C-A, SCW10, YMR315W, THI12, PCL1, GOR1, MER1, YNL208W, CHS1, YGP1, MEP2, YNL134C, YNL115C, YPT53,
MSG5, NCE103, CSE2, ARE2, MNT4, PUL4, YNR064C, YNR066C, YOL163W, YOL162W, ENB1, GRE2, SMF1, PKH2, DDR2, LDS2, YOL046C, TOS7, TLG2, PLB3, CIN5, SHE4, GLO4, YOR062C, CYT1,
PEX27, PTP2, STE13, RCN2, ESA1, RIM20, YOR289W, BUD7, YOR300W, YOR302W, CPA1, MCH5, KRE5, YOR338W, ALD4, YOR389W, HFI1, GRE1, FMP40, FLC1, SVS1, PET20, PEP4, YPL150W, ATG5,
CAR1, YPL088W, MUK1, HTC1, SUR1, LEE1, OAZ1, YPL035C, SKS1, CTF19, CSR2, DIB1, ALE2, FLC2, AAR2, PRX1, FUI1, CPP1, MRX18, YFL013W-A
